Causal activity model. Organism: Homo sapiens.

1. galactosylceramidase activity, enabled by GALC [direct assay: PMID 8281145]
   beta-galactosylceramide (located in endolysosomal intralumenal vesicle membrane) => D-galactose (located in endolysosome lumen) + N-acylsphingosine (located in endolysosomal intralumenal vesicle membrane) [PMID 8281145]
   occurs in: endolysosome lumen [PMID 27498570]
   part of: galactosylceramide catabolic process [PMID 15657896]

2. lipid chaperone activity, enabled by PSAP [direct assay: PMID 16905746]
   beta-galactosylceramide (located in endolysosomal intralumenal vesicle membrane) => beta-galactosylceramide (located in endolysosomal intralumenal vesicle membrane) [PMID 16905746]
   occurs in: endolysosomal intralumenal vesicle membrane [PMID 16905746]
   part of: galactosylceramide catabolic process [PMID 16905746]

Gene products: GALC, PSAP

Model: SL degradation: GalCer degradation enabled by GALC and Saposin-A (Human)